Mlph (MGI:MGI:2176380)
Organism: Mus musculus
Type: Gene Ontology causal activity model

Annotated activities:
- Mlph has actin binding [direct assay: PMID 12221080]
- Mlph has microtubule plus-end binding; occurs in melanocyte [direct assay: PMID 16247022]
- Mlph has microtubule plus-end binding; occurs in fibroblast [direct assay: PMID 16247022]
- Mlph has microtubule plus-end binding; input Myo5a [physical interaction: PMID 16137617]
- Mlph acts causally upstream of or within protein targeting [mutant phenotype: PMID 11887186]
- Mlph acts causally upstream of or within pigmentation [mutant phenotype: PMID 2379821]
- Mlph acts causally upstream of or within melanocyte differentiation [mutant phenotype: PMID 11504925]
- Mlph acts causally upstream of or within melanosome localization [mutant phenotype: PMID 11886590]
- Mlph has myosin V binding; input Myo5a [physical interaction: PMID 14730011]
- Mlph has myosin binding [direct assay: PMID 11856727]
- Mlph has protein binding; input Mapre1 [physical interaction: PMID 16247022]
- Mlph has small GTPase binding [direct assay: PMID 11856727]
Other statements:
- Mlph (located in actin cytoskeleton) [direct assay: PMID 12221080]
- Mlph (located in cortical actin cytoskeleton (part of fibroblast)) [direct assay: PMID 16247022]
- Mlph (located in cortical actin cytoskeleton (part of melanocyte)) [direct assay: PMID 16247022]
- Mlph (located in melanosome (part of melanocyte)) [direct assay: PMID 16247022]
- Mlph (located in melanosome) [direct assay: PMID 16137617]
- Mlph (located in microtubule organizing center (part of fibroblast)) [direct assay: PMID 16247022]
- Mlph (located in microtubule organizing center (part of melanocyte)) [direct assay: PMID 16247022]
- Mlph (located in stress fiber (part of fibroblast)) [direct assay: PMID 16247022]
- Mlph (located in stress fiber (part of melanocyte)) [direct assay: PMID 16247022]